Reaction: 15-epi-Oxepinamide E <-> Oxepinamide E (SABIO-RK)

Aspergillus ustus: Racemases and epimerases (EC 5.1), opaE (A0A0C1EFK1). Source: Oxepinamide F biosynthesis involves enzymatic D-aminoacyl epimerization, 3H-oxepin formation, and hydroxylation induced double bond migration (PMID 33004788).
  15-epi-Oxepinamide E => Oxepinamide E; tissue mycelium